MNXR136587: Na-galactoside symporter

Reaction: PMF (MNXM01) [side 1] + GLNT (MNXM18111) [side 1] = PMF (MNXM01) [side 2] + GLNT (MNXM18111) [side 2]
Mass and charge balanced. Transport between compartments.

The same reaction in each source database:
- ModelSEED rxn11286 (Na-galactoside symporter; rll_450): H+ [outside] + GLNT [outside] = H+ [inside] + GLNT [inside]
